MNXR178505: RXN0-6507.c

Reaction: MONOMER0-4194 (MNXM570888) = PHOSPHO-RCSC (MNXM680544)
Not balanced or not checked.
Compounds:
- MONOMER0-4194 (MNXM570888; seedM:cpd29391)
- PHOSPHO-RCSC (MNXM680544; seedM:cpd29518)

The same reaction in each source database:
- ModelSEED rxn28767 (RXN0-6507.c): PHOSPHO-RCSC = MONOMER0-4194
